Organism: Bos taurus
Type: enzyme
General function: Energy production and conversion
Specific function: Mitochondrial membrane ATP synthase (F(1)F(0) ATP synthase or Complex V) produces ATP from ADP in the presence of a proton gradient across the membrane which is generated by electron transport complexes of the respiratory chain. F-type ATPases consist of two structural domains, F(1) - containing the extramembraneous catalytic core and F(0) - containing the membrane proton channel, linked together by a central stalk and a peripheral stalk. During catalysis, ATP synthesis in the catalytic domain of F(1) is coupled via a rotary mechanism of the central stalk subunits to proton translocation. Part of the complex F(0) domain. A homomeric c-ring of probably 10 subunits is part of the complex rotary element.

## Associated metabolites
Hydrogen

Protein: ATP synthase lipid-binding protein, mitochondrial (gene ATP5G2, UniProt P07926, BMDBP00777)